apyrase
EC 3.6.1.5
Class: Hydrolases > Acting on acid anhydrides > In phosphorus-containing anhydrides
Systematic name: nucleoside triphosphate phosphohydrolase (nucleoside monophosphoate-forming)
Also called: ATP-diphosphatase (ambiguous); adenosine diphosphatase; ADPase; ATP diphosphohydrolase [ambiguous]

[Reaction]
- a nucleoside 5'-triphosphate + 2 H2O = a nucleoside 5'-phosphate + 2 phosphate (overall reaction)
- (1a) a nucleoside 5'-triphosphate + H2O = a nucleoside 5'-diphosphate + phosphate
- (1b) a nucleoside 5'-diphosphate + H2O = a nucleoside 5'-phosphate + phosphate

[Reactions in KEGG]
- ATP + H2O <=> ADP + Orthophosphate (R00086)
- Nucleoside triphosphate + H2O <=> NDP + Orthophosphate (R02319)
- UTP + H2O <=> UDP + Orthophosphate (R00159)
- dTTP + H2O <=> dTDP + Orthophosphate (R02095)
- GDP + H2O <=> GMP + Orthophosphate (R00328)
- ATP + 2 H2O <=> AMP + 2 Orthophosphate (R00085)
- Nucleoside triphosphate + 2 H2O <=> Nucleoside 5'-phosphate + 2 Orthophosphate (R10443)
- GTP + H2O <=> GDP + Orthophosphate (R00335)
- CTP + H2O <=> CDP + Orthophosphate (R00569)
- ITP + H2O <=> IDP + Orthophosphate (R00719)
- ADP + H2O <=> AMP + Orthophosphate (R00122)
- UDP + H2O <=> UMP + Orthophosphate (R00155)
- CDP + H2O <=> CMP + Orthophosphate (R00514)
- IDP + H2O <=> IMP + Orthophosphate (R00961)
- dTDP + H2O <=> dTMP + Orthophosphate (R02092)
- NDP + H2O <=> Nucleoside 5'-phosphate + Orthophosphate (R10442)

[Substrates]
- nucleoside 5'-triphosphate; H2O; nucleoside 5'-diphosphate

[Products]
- nucleoside 5'-phosphate; phosphate; nucleoside 5'-diphosphate

[Pathways]
- Purine metabolism (map00230)
- Pyrimidine metabolism (map00240)
- Metabolic pathways (map01100)
- Biosynthesis of secondary metabolites (map01110)

[Comment]
- Apyrases are active against both di- and triphosphate nucleotides (NDPs and NTPs) and hydrolyse NTPs to nucleotide monophosphates (NMPs) in two distinct successive phosphate-releasing steps, with NDPs as intermediates. They differ from ATPases, which specifically hydrolyse ATP, by hydrolysing both ATP and ADP. The eukaryotic enzymes requires Ca2+, but Mg2+ can substitute. Most of the ecto-ATPases that occur on the cell surface and hydrolyse extracellular nucleotides belong to this enzyme family.

[Orthologs]
- Golgi apyrase (YND1, K14642): budding yeast YND1
- apyrase (APY, K14641): Arabidopsis APY1, APY2
- apyrase (ENTPD1_3_8, CD39, K01510): human ENTPD8, ENTPD1, ENTPD3; Arabidopsis AT1G14230, AT1G14240, AT1G14250, AT2G02970

[History]
- EC 3.6.1.5 created 1961, modified 1976, modified 2000, modified 2013

[References]
- KRISHNAN PS. Apyrase, pyrophosphatase and metaphosphatase of Penicillium chrysogenum. Arch Biochem 37:224-34 (1952) PMID:14953432
- LIEBECQ C et al. [Partial purification and properties of potato apyrase.] Bull Soc Chim Biol (Paris) 45:573-94 (1963) PMID:13930517
- Chen YR et al. Purification and partial characterization of a calmodulin-stimulated nucleoside triphosphatase from pea nuclei. J Biol Chem 262:10689-94 (1987) PMID:3038893
- Christoforidis S et al. Purification and properties of human placental ATP diphosphohydrolase. Eur J Biochem 234:66-74 (1995) PMID:8529670
- Wang TF and Guidotti G. CD39 is an ecto-(Ca2+,Mg2+)-apyrase. J Biol Chem 271:9898-901 (1996) PMID:8626624
- Gao XD et al. YND1, a homologue of GDA1, encodes membrane-bound apyrase required for Golgi N- and O-glycosylation in Saccharomyces cerevisiae. J Biol Chem 274:21450-6 (1999) PMID:10409709
- Xu W et al. Gene ytkD of Bacillus subtilis encodes an atypical nucleoside triphosphatase member of the Nudix hydrolase superfamily. J Bacteriol 186:8380-4 (2004) PMID:15576788
